# HIPK
Organism: Homo sapiens
Source: UniProt family, subfamily

Members (4):
HIPK1, HIPK2, HIPK3, HIPK4